MNXR175983: HIF hydroxylase

Reaction: HIF-Alpha + 2-oxoglutarate + O2 = CO2 + 4-hydroxy-L-proline-HIF-Alpha + succinate
Not balanced or not checked.
Compounds:
- HIF-Alpha (MNXM11815; seedM:cpd27217)
- 2-oxoglutarate (MNXM1368744; chebi:16810), C5H4O5, charge -2, SMILES O=C([O-])CCC(=O)C(=O)[O-]
- O2 (MNXM735438; chebi:15379), O2, charge 0, SMILES O=O
- CO2 (MNXM13; chebi:16526), CO2, charge 0, SMILES O=C=O
- 4-hydroxy-L-proline-HIF-Alpha (MNXM14758; seedM:cpd22122)
- succinate (MNXM25; chebi:30031), C4H4O4, charge -2, SMILES O=C([O-])CCC(=O)[O-]
EC numbers: 1.14.11.29 (hypoxia-inducible factor-proline dioxygenase)

The same reaction in each source database:
- ModelSEED rxn21632 (HIF hydroxylase; RXN-11320.c; hypoxia-inducible factor-L-proline, 2-oxoglutarate:oxygen oxidoreductase (4-hydroxylating); hypoxia-inducible factor-proline dioxygenase): O2 + 2-Oxoglutarate + HIF-Alpha = CO2 + Succinate + 4-hydroxy-L-proline-HIF-Alpha
- ModelSEED rxn21633 (HIF hydroxylase; RXN-11320.n; hypoxia-inducible factor-L-proline, 2-oxoglutarate:oxygen oxidoreductase (4-hydroxylating); hypoxia-inducible factor-proline dioxygenase): O2 + 2-Oxoglutarate + HIF-Alpha = CO2 + Succinate + 4-hydroxy-L-proline-HIF-Alpha
